Organism: Homo sapiens
Source: TCDB, family

Members (14):
- CLDN1, CLDN15, CLDN16, CLDN17, CLDN19, CLDN22, CLDN23, CLDN3, CLDN4, CLDN5, CLDN7, CLDN8, CLDN9, PMP22

Category: Claudin Tight Junction (Claudin1)